Organism: Ranunculus macranthus (Large buttercup)

Sub-pathway: malonyl-CoA from acetyl-CoA
Step 1 of 1: Acetyl-coenzyme A carboxylase carboxyl transferase subunit beta, chloroplastic, gene accD, UniProt A1XGP7, EC 2.1.3.15
  N(6)-carboxybiotinyl-L-lysyl-[protein] + acetyl-CoA = N(6)-biotinyl-L-lysyl-[protein] + malonyl-CoA [RHEA:54728]
  Cofactors: Zn(2+)
  Location: Plastid, chloroplast stroma
  Function: Component of the acetyl coenzyme A carboxylase (ACC) complex. Biotin carboxylase (BC) catalyzes the carboxylation of biotin on its carrier protein (BCCP) and then the CO(2) group is transferred by the transcarboxylase to acetyl-CoA to form malonyl-CoA.
  Evidence for the pathway: by sequence model

Pathway: malonyl-CoA biosynthesis (lipid metabolism) in Ranunculus macranthus (Large buttercup).
